Integrin alphaIIbbeta3 signaling
Signed pathway graph from Reactome. Organism: Homo sapiens.
Genes (6): APBB1IP, CSK, PTK2, PTPN1, SRC, TLN1

- ATP activates or gives rise to (+) Talin complex:ECM ligands: 2(alphaIIbbeta3:c-src pY418 pY529:Csk); ECM ligands: alphaIIbbeta3:phospho c-Src:phosphorylated FADK1:Talin complex; ECM ligands: alphaIIbbeta3:phspho c-src:phospho FADK1: Talin complex; ADP
- GTP activates or gives rise to (+) Rap1-GTP; GDP
- H2O activates or gives rise to (+) phosphate; ECM ligands:2(alphaIIbbeta3:active c-src):Talin complex
- Rap1-GDP activates or gives rise to (+) Rap1-GTP; GDP
- Rap1-GTP:PIP2:RIAM is a complex of APBB1IP, PIP2, Rap1-GTP
- PTPN1 activates or gives rise to (+) ECM ligands:2(alphaIIbbeta3:active c-src):Talin complex
- Talin:RIAM complex is a complex of TLN1, Rap1-GTP:PIP2:RIAM
- Talin complex:alphaIIbbeta3:inactive c-src:Csk is a complex of alphaIIbbeta3:inactive c-src:Csk, Talin:RIAM complex
- UniProt:P12931-1 SRC activates or gives rise to (+) Talin complex:ECM ligands: 2(alphaIIbbeta3:c-src pY418 pY529:Csk)
- Focal complex is a complex of Calcium, Talin complex:alphaIIbbeta3:inactive c-src:Csk, alphaIIbbeta3 ECM ligands
- Talin complex:ECM ligands: 2(alphaIIbbeta3:c-src pY529:csk) is a complex of Focal complex, alphaIIbbeta3:inactive c-src:Csk
- Talin complex:ECM ligands: 2(alphaIIbbeta3:c-src pY529:csk) activates or gives rise to (+) ADP; Talin complex:ECM ligands: 2(alphaIIbbeta3:c-src pY418 pY529:Csk)
- CSK is released or formed from Talin complex:ECM ligands: 2(alphaIIbbeta3:c-src pY418 pY529:Csk)
- Talin complex:ECM ligands: 2(alphaIIbbeta3:inactive c-Src) is a complex of Talin complex:ECM ligands: 2(alphaIIbbeta3:c-src pY418 pY529:Csk)
- Talin complex:ECM ligands: 2(alphaIIbbeta3:inactive c-Src) activates or gives rise to (+) phosphate; ECM ligands:2(alphaIIbbeta3:active c-src):Talin complex
- ECM ligands:2(alphaIIbbeta3:active c-src):Talin complex activates or gives rise to (+) ECM ligands: alphaIIbbeta3:phospho c-Src:phosphorylated FADK1:Talin complex
- ECM ligands:alphaIIbbeta3:c-src:FADK1:Talin complex is a complex of ECM ligands:2(alphaIIbbeta3:active c-src):Talin complex, PTK2
- ECM ligands:alphaIIbbeta3:c-src:FADK1:Talin complex activates or gives rise to (+) ECM ligands: alphaIIbbeta3:phspho c-src:phospho FADK1: Talin complex; ADP
- ECM ligands: alphaIIbbeta3:phspho c-src:phospho FADK1: Talin complex activates or gives rise to (+) ADP; ECM ligands: alphaIIbbeta3:phospho c-Src:phosphorylated FADK1:Talin complex